EC 3.5.1.2: glutaminase (part 2 of 2)

Reaction catalysed:
- L-glutamine + H2O = L-glutamate + NH4(+)
Other names: L-glutamine amidohydrolase
Class: Hydrolases (EC 3.-.-.-) > Acting on carbon-nitrogen bonds, other than peptide bonds (EC 3.5.-.-) > In linear amides (EC 3.5.1.-)
Rhea reactions: L-glutamine + H2O = L-glutamate + NH4(+) (RHEA:15889)
Cofactors recorded on its proteins: Mg(2+) (11), Mn(2+) (11), Zn(2+) (7)
Pathways recorded on its proteins:
- Amino-acid biosynthesis; L-histidine biosynthesis; L-histidine from 5-phospho-alpha-D-ribose 1-diphosphate (274)
- Cofactor biosynthesis; pyridoxal 5'-phosphate biosynthesis (251)
- Purine metabolism; IMP biosynthesis via de novo pathway; 5-amino-1-(5-phospho-D-ribosyl)imidazole from N(2)-formyl-N(1)-(5-phospho-D-ribosyl)glycinamide (180)
- Pyrimidine metabolism; UMP biosynthesis via de novo pathway; (S)-dihydroorotate from bicarbonate (29)
- Amino-acid biosynthesis; L-asparagine biosynthesis; L-asparagine from L-aspartate (L-Gln route) (8)
- Cell wall biogenesis; peptidoglycan biosynthesis (3)

- Marinobacter nauticus (strain ATCC 700491 / DSM 11845 / VT8) (Marinobacter aquaeolei): gatA (A1U486)
- Marinomonas sp. (strain MWYL1): gatA (A6VWN0), glsA (A6W1W5)
- Mesocricetus auratus (Golden hamster): ASNS (P17714), CAD (P08955)
- Mesorhizobium japonicum (strain LMG 29417 / CECT 9101 / MAFF 303099) (Mesorhizobium loti (strain MAFF 303099)): gatA (Q98M95), glsA (Q98NB7), hisH (Q98CT5), purQ (Q98NN0)
- Metallosphaera sedula (strain ATCC 51363 / DSM 5348 / JCM 9185 / NBRC 15509 / TH2): pdxT (A4YI12)
- Methanobrevibacter smithii (strain ATCC 35061 / DSM 861 / OCM 144 / PS): gatA (A5UMN0), pdxT (A5UK48)
- Methanocaldococcus jannaschii (strain ATCC 43067 / DSM 2661 / JAL-1 / JCM 10045 / NBRC 100440) (Methanococcus jannaschii): gatA (Q58560), hisH (Q57929), pdxT (Q59055), purQ (Q59042)
- Methanocella arvoryzae (strain DSM 22066 / NBRC 105507 / MRE50): pdxT (Q0W8A8)
- Methanococcoides burtonii (strain DSM 6242 / NBRC 107633 / OCM 468 / ACE-M): gatA (Q12VH1), pdxT (Q12YR6)
- Methanococcus aeolicus (strain ATCC BAA-1280 / DSM 17508 / OCM 812 / Nankai-3): pdxT (A6UWZ3)
- Methanococcus maripaludis (strain C5 / ATCC BAA-1333): gatA (A4FW11), pdxT (A4G0R6), purQ (A4G010)
- Methanococcus maripaludis (strain C6 / ATCC BAA-1332): gatA (A9A9F2), pdxT (A9A909)
- Methanococcus maripaludis (strain C7 / ATCC BAA-1331): gatA (A6VH97), pdxT (A6VHR9), purQ (A6VIG8)
- Methanococcus maripaludis (strain DSM 14266 / JCM 13030 / NBRC 101832 / S2 / LL): gatA (Q6LX43), hisH1 (P61782), hisH2 (P61783), pdxT (P0C036), purQ (Q6M0U0)
- Methanococcus vannielii (strain ATCC 35089 / DSM 1224 / JCM 13029 / OCM 148 / SB): gatA (A6UQF6), pdxT (A6UQT7)
- Methanocorpusculum labreanum (strain ATCC 43576 / DSM 4855 / Z): pdxT (A2SPK0)
- Methanoculleus marisnigri (strain ATCC 35101 / DSM 1498 / JR1): pdxT (A3CRE5)
- Methanopyrus kandleri (strain AV19 / DSM 6324 / JCM 9639 / NBRC 100938): hisH (Q8TV83), pdxT (Q8TWH2), purQ (Q8TX85)
- Methanoregula boonei (strain DSM 21154 / JCM 14090 / 6A8): pdxT (A7I472)
- Methanosarcina acetivorans (strain ATCC 35395 / DSM 2834 / JCM 12185 / C2A): gatA (Q8THJ1), hisH (Q8TS91), pdxT (Q8TQH7), purQ (Q8TPF0)
- Methanosarcina barkeri (strain Fusaro / DSM 804): gatA (Q46E35), hisH (Q465U3), pdxT (Q465J4), purQ (Q468N4)
- Methanosarcina mazei (strain ATCC BAA-159 / DSM 3647 / Goe1 / Go1 / JCM 11833 / OCM 88) (Methanosarcina frisia): gatA (Q8PXJ1), hisH (Q8PVD5), pdxT (Q8PUA4), purQ (Q8PTB0)
- Methanosphaera stadtmanae (strain ATCC 43021 / DSM 3091 / JCM 11832 / MCB-3): gatA (Q2NHN5), pdxT (Q2NGI4), purQ (Q2NF29)
- Methanosphaerula palustris (strain ATCC BAA-1556 / DSM 19958 / E1-9c): pdxT (B8GE19)
- Methanospirillum hungatei JF-1 (strain ATCC 27890 / DSM 864 / NBRC 100397 / JF-1): gatA (Q2FQM9), pdxT (Q2FTH1)
- Methanothermobacter thermautotrophicus (strain ATCC 29096 / DSM 1053 / JCM 10044 / NBRC 100330 / Delta H) (Methanobacterium thermoautotrophicum): gatA (O27540), hisH (O27568), pdxT (O26292), purQ (O26270)
- Methanothrix thermoacetophila (strain DSM 6194 / JCM 14653 / NBRC 101360 / PT) (Methanosaeta thermophila): pdxT (A0B7N4), purQ (A0B5C6)
- Methylacidiphilum infernorum (isolate V4) (Methylokorus infernorum (strain V4)): gatA (B3DWT4)
- Methylobacillus flagellatus (strain ATCC 51484 / DSM 6875 / VKM B-1610 / KT): gatA (Q1GYD3)
- Methylobacterium nodulans (strain LMG 21967 / CNCM I-2342 / ORS 2060): glsA (B8ICY0)
- Methylobacterium radiotolerans (strain ATCC 27329 / DSM 1819 / JCM 2831 / NBRC 15690 / NCIMB 10815 / 0-1): glsA (B1LUS0)
- Methylobacterium sp. (strain 4-46): glsA (B0UQS5)
- Methylocella silvestris (strain DSM 15510 / CIP 108128 / LMG 27833 / NCIMB 13906 / BL2): gatA (B8EPC1)
- Methylococcus capsulatus (strain ATCC 33009 / NCIMB 11132 / Bath): gatA (Q60CK8), hisH (Q603K1)
- Methylorubrum extorquens (strain CM4 / NCIMB 13688) (Methylobacterium extorquens): gatA (B7KWB0), glsA (B7KNQ3)
- Methylorubrum extorquens (strain PA1) (Methylobacterium extorquens): gatA (A9W748), glsA (A9W5B4)
- Methylorubrum populi (strain ATCC BAA-705 / NCIMB 13946 / BJ001) (Methylobacterium populi): gatA (B1ZLM1), glsA (B1Z987)
- Microcystis aeruginosa (strain NIES-843 / IAM M-2473): gatA (B0JSX3), glsA (B0JPM4), hisH (B0JFQ9)
- Moorella thermoacetica (strain ATCC 39073 / JCM 9320): gatA (Q2RGY4), hisH (Q2RGW0), pdxT (Q2RMI9), purQ (Q2RGU4)
- Moraxella catarrhalis (Branhamella catarrhalis): gatA (Q49091)
- Mus musculus (Mouse): Asns (Q61024), Qrsl1 (Q9CZN8), Gls (D3Z7P3), Gls2 (Q571F8), Cad (B2RQC6)
- Mycobacterium avium (strain 104): gatA (A0QJD4), pdxT (A0QIC6)
- Mycobacterium bovis (strain ATCC BAA-935 / AF2122/97): gatA (Q7TXG2), hisH (P59957), pdxT (Q7TY92), purQ (P65903)
- Mycobacterium bovis (strain BCG / Pasteur 1173P2): gatA (A1KN06), pdxT (A1KLV4)
- Mycobacterium bovis (strain BCG / Tokyo 172 / ATCC 35737 / TMC 1019): gatA (C1AGC7), pdxT (C1AF75)
- Mycobacterium leprae (strain TN): gatA (O33105), hisH (Q9X7C0), pdxT (Q9CCT5), purQ (O05756)
- Mycobacterium marinum (strain ATCC BAA-535 / M): gatA (B2HIF7), glsA (B2HGL4), pdxT (B2HN48)
- Mycobacterium sp. (strain JLS): pdxT (A3PYU8)
- Mycobacterium sp. (strain KMS): pdxT (A1UF87)
- Mycobacterium sp. (strain MCS): pdxT (Q1B9S6)
- Mycobacterium tuberculosis (strain ATCC 25177 / H37Ra): gatA (A5U723), pdxT (A5U5V5)
- Mycobacterium tuberculosis (strain ATCC 25618 / H37Rv): gatA (P9WQA1), hisH (P9WMM1), pdxT (P9WII7), purQ (P9WHL5)
- Mycobacterium tuberculosis (strain CDC 1551 / Oshkosh): gatA (P9WQA0), hisH (P9WMM0), pdxT (P9WII6), purQ (P9WHL4)
- Mycobacterium ulcerans (strain Agy99): gatA (A0PPX4), glsA (A0PTH3), pdxT (A0PSY6)
- Mycobacteroides abscessus (strain ATCC 19977 / DSM 44196 / CCUG 20993 / CIP 104536 / JCM 13569 / NCTC 13031 / TMC 1543 / L948) (Mycobacterium abscessus): gatA (B1MDU8), pdxT (B1MCJ8)
- Mycolicibacterium gilvum (strain PYR-GCK) (Mycobacterium gilvum (strain PYR-GCK)): gatA (A4TE06)
- Mycolicibacterium paratuberculosis (strain ATCC BAA-968 / K-10) (Mycobacterium paratuberculosis): gatA (Q73VG9), hisH (P60600), pdxT (Q73WF2), purQ (Q743F9)
- Mycolicibacterium smegmatis (strain ATCC 700084 / mc(2)155) (Mycobacterium smegmatis): pdxT (A0QWH0)
- Mycolicibacterium vanbaalenii (strain DSM 7251 / JCM 13017 / BCRC 16820 / KCTC 9966 / NRRL B-24157 / PYR-1) (Mycobacterium vanbaalenii): gatA (A1T6Y0), pdxT (A1T876)
- Mycoplasmoides genitalium (strain ATCC 33530 / DSM 19775 / NCTC 10195 / G37) (Mycoplasma genitalium): gatA (P47345)
- Mycoplasmoides pneumoniae (strain ATCC 29342 / M129 / Subtype 1) (Mycoplasma pneumoniae): gatA (P75534)
- Mycosarcoma maydis (Corn smut fungus) (Ustilago maydis): UMAG_04505 (Q4P5V8)
- Myxococcus xanthus (strain DK1622): gatA (Q1DCA3)
- Natranaerobius thermophilus (strain ATCC BAA-1301 / DSM 18059 / JW/NM-WN-LF): gatA (B2A5W7), glsA (B2A4X5)
- Natronomonas pharaonis (strain ATCC 35678 / DSM 2160 / CIP 103997 / JCM 8858 / NBRC 14720 / NCIMB 2260 / Gabara) (Halobacterium pharaonis): gatA (Q3ISR6), hisH (Q3IUP8), pdxT (Q3IU60), purQ (Q3IMR2)
- Neisseria gonorrhoeae (strain ATCC 700825 / FA 1090): gatA (Q5F8U8), hisH (Q5FA21)
- Neisseria gonorrhoeae (strain NCCP11945): gatA (B4RM85)
- Neisseria meningitidis serogroup A / serotype 4A (strain DSM 15465 / Z2491): gatA (Q9JTZ5), hisH (Q9JVH3)
- Neisseria meningitidis serogroup B (strain ATCC BAA-335 / MC58): gatA (Q9JYZ9), hisH (Q9K0H2)
- Neisseria meningitidis serogroup C (strain 053442): gatA (A9M003)
- Neisseria meningitidis serogroup C / serotype 2a (strain ATCC 700532 / DSM 15464 / FAM18): gatA (A1KUH8)
- Neurospora crassa (strain ATCC 24698 / 74-OR23-1A / CBS 708.71 / DSM 1257 / FGSC 987): NCU00660 (Q7SHZ2), pyr-3 (Q7S8A6)
- Niallia circulans (Bacillus circulans): pdxT (Q8L1A7)
- Nitratidesulfovibrio vulgaris (strain ATCC 29579 / DSM 644 / CCUG 34227 / NCIMB 8303 / VKM B-1760 / Hildenborough) (Desulfovibrio vulgaris): gatA (Q72DX1), hisH (P61779)
- Nitratidesulfovibrio vulgaris (strain DP4) (Desulfovibrio vulgaris): gatA (A1VFG9), hisH (A1VGZ0)
- Nitratidesulfovibrio vulgaris (strain DSM 19637 / Miyazaki F) (Desulfovibrio vulgaris): hisH (B8DQX7)
- Nitratiruptor sp. (strain SB155-2): gatA (A6Q4I0)
- Nitrobacter hamburgensis (strain DSM 10229 / NCIMB 13809 / X14): gatA (Q1QL30), purQ (Q1QMU3)
- Nitrobacter winogradskyi (strain ATCC 25391 / DSM 10237 / CIP 104748 / NCIMB 11846 / Nb-255): gatA (Q3SR31), hisH1 (Q3SWE9), hisH2 (Q3SPZ6), purQ (Q3ST24)
- Nitrosococcus oceani (strain ATCC 19707 / BCRC 17464 / JCM 30415 / NCIMB 11848 / C-107): gatA (Q3J7V7), hisH (Q3J6Q3)
- Nitrosomonas europaea (strain ATCC 19718 / CIP 103999 / KCTC 2705 / NBRC 14298): gatA (Q820J1), hisH (Q820D2)
- Nitrosomonas eutropha (strain DSM 101675 / C91 / Nm57): gatA (Q0AFP4)
- Nitrosopumilus maritimus (strain SCM1): pdxT (A9A4S0)
- Nitrosospira multiformis (strain ATCC 25196 / NCIMB 11849 / C 71): gatA (Q2YC91), hisH (Q2YAU8)
- Nocardia farcinica (strain IFM 10152): gatA (Q5YRT4), hisH (Q5YYP7), pdxT (Q5YTE0), purQ (Q5Z2C8)
- Nocardioides sp. (strain ATCC BAA-499 / JS614): pdxT (A1SJA2)
- Nostoc punctiforme (strain ATCC 29133 / PCC 73102): gatA (B2IYD7), hisH (B2J1A3)
- Nostoc sp. (strain PCC 7120 / SAG 25.82 / UTEX 2576): gatA (Q8YY02), glsA (Q8YSZ5), hisH (Q8YX49), purQ (Q8YU79)
- Novosphingobium aromaticivorans (strain ATCC 700278 / DSM 12444 / CCUG 56034 / CIP 105152 / NBRC 16084 / F199): gatA (Q2G4F5), purQ (Q2G9J6)
- Oceanobacillus iheyensis (strain DSM 14371 / CIP 107618 / JCM 11309 / KCTC 3954 / HTE831): gatA (Q8ES78), glsA (Q8CV87), hisH (Q8ESS0), pdxT (Q8EN04), purQ (Q8ES97)
- Oenococcus oeni (strain ATCC BAA-331 / PSU-1): gatA (Q04DD1), pdxT (Q04F27)
- Oleidesulfovibrio alaskensis (strain ATCC BAA-1058 / DSM 17464 / G20) (Desulfovibrio alaskensis): gatA (Q313S5), hisH (Q316L3)
- Orientia tsutsugamushi (strain Boryong) (Rickettsia tsutsugamushi): gatA (A5CEC8)
- Orientia tsutsugamushi (strain Ikeda) (Rickettsia tsutsugamushi): gatA (B3CQQ9)
- Ornithorhynchus anatinus (Duckbill platypus): QRSL1 (F7A3P2)
- Oryza sativa subsp. indica (Rice): GATA (Q25A68)
- Oryza sativa subsp. japonica (Rice): GATA (Q7X8Z8)
- Paenarthrobacter aurescens (strain TC1): gatA (A1R4R1), pdxT (A1R728)
- Parabacteroides distasonis (strain ATCC 8503 / DSM 20701 / CIP 104284 / JCM 5825 / NCTC 11152): glsA (A6LA76)
- Paraburkholderia phymatum (strain DSM 17167 / CIP 108236 / LMG 21445 / STM815) (Burkholderia phymatum): gatA (B2JJW2)
- Paraburkholderia phytofirmans (strain DSM 17436 / LMG 22146 / PsJN) (Burkholderia phytofirmans): gatA (B2T1M4), glsA (B2TG13)
- Paraburkholderia xenovorans (strain LB400): gatA (Q146Y5)
- Parafrankia sp. (strain EAN1pec): pdxT (A8KZF0)
- Paramagnetospirillum magneticum (strain ATCC 700264 / AMB-1) (Magnetospirillum magneticum): gatA (Q2W6Y6)
- Parasynechococcus marenigrum (strain WH8102): gatA (Q7U7F4), hisH1 (Q7U924), hisH2 (Q7U899), purQ (Q7U831)
- Parvibaculum lavamentivorans (strain DS-1 / DSM 13023 / NCIMB 13966): gatA (A7HX17)
- Pasteurella multocida (strain Pm70): hisH (P57921), pdxT (Q9CLJ5)
- Pectobacterium atrosepticum (strain SCRI 1043 / ATCC BAA-672) (Erwinia carotovora subsp. atroseptica): hisH (Q6D408)
- Pediculus humanus subsp. corporis (Body louse): GatA (E0VSP9)
- Pediococcus pentosaceus (strain ATCC 25745 / CCUG 21536 / LMG 10740 / 183-1w): gatA (Q03EG5)
- Pelagibacter ubique (strain HTCC1062): gatA (Q4FLQ7), hisH (Q4FNT5), purQ (Q4FLJ5)
- Pelobacter propionicus (strain DSM 2379 / NBRC 103807 / OttBd1): gatA (A1ATL3)
- Pelodictyon phaeoclathratiforme (strain DSM 5477 / BU-1): gatA (B4SCS6)
- Pelotomaculum thermopropionicum (strain DSM 13744 / JCM 10971 / SI): pdxT (A5D6D2)
- Persephonella marina (strain DSM 14350 / EX-H1): gatA (C0QRF9)
- Phenylobacterium zucineum (strain HLK1): gatA (B4R968)
- Photobacterium profundum (strain SS9): glsA (Q6LML1), hisH (P62448)
- Photorhabdus laumondii subsp. laumondii (strain DSM 15139 / CIP 105565 / TT01) (Photorhabdus luminescens subsp. laumondii): glsA (Q7N7H7), hisH (Q7N6I3)
- Picosynechococcus sp. (strain ATCC 27264 / PCC 7002 / PR-6) (Agmenellum quadruplicatum): gatA (B1XJG8)
- Picrophilus torridus (strain ATCC 700027 / DSM 9790 / JCM 10055 / NBRC 100828 / KAW 2/3): hisH (Q6KZD3), pdxT (Q6L1R3), purQ (Q6L0V9)
- Plasmodium berghei: pdx2 (Q4PJX5)
- Plasmodium falciparum (isolate 3D7): PDX2 (Q8IIK4)
- Podospora anserina (strain S / ATCC MYA-4624 / DSM 980 / FGSC 10383) (Pleurage anserina): Pa_1_17240 (B2ATX1)
- Pongo abelii (Sumatran orangutan) (Pongo pygmaeus abelii): ASNS (Q5R6W9)
- Prochlorococcus marinus (strain AS9601): gatA (A2BQY7)
- Prochlorococcus marinus (strain MIT 9211): gatA (A9B9W7), hisH (A9BB49)
- Prochlorococcus marinus (strain MIT 9215): gatA (A8G4M8)
- Prochlorococcus marinus (strain MIT 9301): gatA (A3PCR0)
- Prochlorococcus marinus (strain MIT 9303): gatA (A2CA16)
- Prochlorococcus marinus (strain MIT 9312): gatA (Q31B32), hisH (Q31AG5), purQ (Q31B97)
- Prochlorococcus marinus (strain MIT 9313): gatA (Q7V7T6), hisH1 (Q7V959), hisH2 (Q7V6M5), purQ (Q7V834)
- Prochlorococcus marinus (strain MIT 9515): gatA (A2BWS5)
- Prochlorococcus marinus (strain NATL1A): gatA (A2C1Y1)
- Prochlorococcus marinus (strain NATL2A): gatA (Q46L72), hisH (Q46JZ5), purQ (Q46LE9)
- Prochlorococcus marinus (strain SARG / CCMP1375 / SS120): gatA (Q7VCJ0), hisH (Q7VBF5), purQ (Q7VC88)
- Prochlorococcus marinus subsp. pastoris (strain CCMP1986 / NIES-2087 / MED4): gatA (Q7V1D0), hisH (Q7V127), purQ (Q7V1S5)
- Prosthecochloris aestuarii (strain DSM 271 / SK 413): gatA (B4S4W1)
- Proteus mirabilis (strain HI4320): glsA (B4EUR1)
- Protochlamydia amoebophila (strain UWE25): gatA (Q6MDF5), pdxT (Q6MEN7)
- Pseudarthrobacter chlorophenolicus (strain ATCC 700700 / DSM 12829 / CIP 107037 / JCM 12360 / KCTC 9906 / NCIMB 13794 / A6) (Arthrobacter chlorophenolicus): pdxT (B8H9E0)
- Pseudoalteromonas atlantica (strain T6c / ATCC BAA-1087): glsA (Q15U72)
- Pseudoalteromonas translucida (strain TAC 125): glsA (Q3IHY7)
- Pseudomonas aeruginosa (strain ATCC 15692 / DSM 22644 / CIP 104116 / JCM 14847 / LMG 12228 / 1C / PRS 101 / PAO1): gatA (Q9HVT8), glsA (Q9I387), hisH1 (Q9HU42), hisH2 (P72138)
- Pseudomonas aeruginosa (strain LESB58): gatA (B7V023), glsA (B7UV83)
- Pseudomonas aeruginosa (strain UCBPP-PA14): gatA (Q02GV8), glsA (Q02KC3)
- Pseudomonas entomophila (strain DSM 28517 / CCUG 61470 / CECT 7985 / L48): gatA (Q1IED3), glsA (Q1I8G2)
- Pseudomonas fluorescens (strain ATCC BAA-477 / NRRL B-23932 / Pf-5): gatA (Q4KIA8), glsA (Q4KBW8), hisH (Q4KJS7)
- Pseudomonas fluorescens (strain Pf0-1): gatA (Q3KI27), glsA (Q3KAU3), hisH (Q3KJI8)
- Pseudomonas fluorescens (strain SBW25): gatA (C3K6Y4), glsA (C3JXF9)
- Pseudomonas paraeruginosa (strain DSM 24068 / PA7) (Pseudomonas aeruginosa (strain PA7)): gatA (A6VBJ8), glsA (A6V7F4)
- Pseudomonas putida (strain ATCC 47054 / DSM 6125 / CFBP 8728 / NCIMB 11950 / KT2440): gatA (Q88PB9), hisH (Q88R44)
- Pseudomonas putida (strain ATCC 700007 / DSM 6899 / JCM 31910 / BCRC 17059 / LMG 24140 / F1): gatA (A5VZ22), glsA (A5W5B3)
- Pseudomonas putida (strain GB-1): gatA (B0KQG0)
- Pseudomonas putida (strain W619): gatA (B1JDP1)
- Pseudomonas savastanoi pv. phaseolicola (strain 1448A / Race 6) (Pseudomonas syringae pv. phaseolicola (strain 1448A / Race 6)): gatA (Q48E92), glsA (Q48HR7), hisH (Q48C78)
- Pseudomonas syringae pv. syringae (strain B728a): gatA (Q4ZNS7), glsA (Q4ZU37), hisH (Q4ZLP9)
- Pseudomonas syringae pv. tomato (strain ATCC BAA-871 / DC3000): gatA (Q87WR9), glsA (Q882Y4), hisH (Q87UG1)
- Pseudothermotoga lettingae (strain ATCC BAA-301 / DSM 14385 / NBRC 107922 / TMO) (Thermotoga lettingae): gatA (A8F5H6), pdxT (A8F840), purQ (A8F8I4)
- Psychrobacter arcticus (strain DSM 17307 / VKM B-2377 / 273-4): gatA (Q4FUG4), hisH (Q4FPU1)
- Psychrobacter cryohalolentis (strain ATCC BAA-1226 / DSM 17306 / VKM B-2378 / K5): gatA (Q1QDJ4), glsA (Q1QB42)
- Psychrobacter sp. (strain PRwf-1): gatA (A5WCI2)
- Pyricularia oryzae (strain 70-15 / ATCC MYA-4617 / FGSC 8958) (Rice blast fungus) (Magnaporthe oryzae): MGG_13483 (A4QR60)
- Pyrobaculum aerophilum (strain ATCC 51768 / DSM 7523 / JCM 9630 / CIP 104966 / NBRC 100827 / IM2): hisH (Q8ZY40), pdxT (Q8ZUE9), purQ (Q8ZZJ9)
- Pyrobaculum arsenaticum (strain DSM 13514 / JCM 11321 / PZ6): pdxT (A4WHH5)
- Pyrobaculum calidifontis (strain DSM 21063 / JCM 11548 / VA1): pdxT (A3MSM9)
- Pyrobaculum islandicum (strain DSM 4184 / JCM 9189 / GEO3): pdxT (A1RU67)
- Pyrobaculum neutrophilum (strain DSM 2338 / JCM 9278 / NBRC 100436 / V24Sta) (Thermoproteus neutrophilus): pdxT (B1YB90)
- Pyrococcus abyssi (strain GE5 / Orsay): pdxT (Q9V0J6), purQ (Q9UXW5)
- Pyrococcus furiosus (strain ATCC 43587 / DSM 3638 / JCM 8422 / Vc1): hisH (P58789), pdxT (Q8TH23), purQ (Q8U492)
- Pyrococcus horikoshii (strain ATCC 700860 / DSM 12428 / JCM 9974 / NBRC 100139 / OT-3): pdxT (O59079), purQ (O59619)
- Ralstonia nicotianae (strain ATCC BAA-1114 / GMI1000) (Ralstonia solanacearum): gatA (Q8Y3C3), glsA (Q8XQS6), hisH (Q8XV83)
- Ralstonia pickettii (strain 12J): gatA (B2U7V7)
- Rattus norvegicus (Rat): Asns (P49088), Qrsl1 (Q5FWT5), Gls (P13264), Gls2 (P28492)
- Renibacterium salmoninarum (strain ATCC 33209 / DSM 20767 / JCM 11484 / NBRC 15589 / NCIMB 2235): gatA (A9WPN2), hisH (A9WQ58), pdxT (A9WSE8)
- Rhizobium etli (strain ATCC 51251 / DSM 11541 / JCM 21823 / NBRC 15573 / CFN 42): gatA (Q2K939), glsA (O87405), purQ (Q2K7X5)
- Rhizobium etli (strain CIAT 652): glsA (B3PPT2)
- Rhizobium johnstonii (strain DSM 114642 / LMG 32736 / 3841) (Rhizobium leguminosarum bv. viciae): gatA (Q1MHJ5), glsA (Q1MG12), purQ (Q1MG27)
- Rhizobium leguminosarum bv. trifolii (strain WSM2304): gatA (B5ZMJ0), glsA (B5ZRF0)
- Rhizobium meliloti (strain 1021) (Ensifer meliloti) (Sinorhizobium meliloti): gatA (Q92QK7), glsA (Q92PH0), hisH (Q92TB1), purQ (Q92PI1)
- Rhizobium rhizogenes (strain K84 / ATCC BAA-868) (Agrobacterium radiobacter): glsA (B9JFR4)
- Rhizorhabdus wittichii (strain DSM 6014 / CCUG 31198 / JCM 15750 / NBRC 105917 / EY 4224 / RW1) (Sphingomonas wittichii): gatA (A5V3V0), glsA (A5VA34)
- Rhodococcus erythropolis (strain PR4 / NBRC 100887): gatA (C0ZXK7)
- Rhodococcus jostii (strain RHA1): pdxT (Q0S1D2), purQ (Q0S774)
- Rhodococcus opacus (strain B4): pdxT (C1B4C5)
- Rhodopirellula baltica (strain DSM 10527 / NCIMB 13988 / SH1): gatA (Q7UT33), hisH (Q7ULP3)
- Rhodopseudomonas palustris (strain ATCC BAA-98 / CGA009): gatA (Q6N575), glsA (Q6N239), hisH (P60601), purQ (Q6N376)
- Rhodopseudomonas palustris (strain BisA53): gatA (Q07L94)
- Rhodopseudomonas palustris (strain BisB18): gatA (Q215W8), glsA (Q218T3), purQ (Q218N7)
- Rhodopseudomonas palustris (strain BisB5): gatA (Q135J7), glsA (Q13BB8)
- Rhodopseudomonas palustris (strain HaA2): gatA (Q2IXB7), glsA (Q2J097), purQ (Q2ITP9)
- Rhodopseudomonas palustris (strain TIE-1): gatA (B3Q9W5), glsA (B3QKT6)
- Rhodospirillum centenum (strain ATCC 51521 / SW): gatA (B6IN23)
- Rhodospirillum rubrum (strain ATCC 11170 / ATH 1.1.1 / DSM 467 / LMG 4362 / NCIMB 8255 / S1): gatA (Q2RPH4), hisH (Q2RNA5), purQ (Q2RWI2)
- Rickettsia africae (strain ESF-5): gatA (C3PMJ0)
- Rickettsia akari (strain Hartford): gatA (A8GMC0)
- Rickettsia bellii (strain OSU 85-389): gatA (A8GV46)
- Rickettsia bellii (strain RML369-C): gatA (Q1RHE9)
- Rickettsia canadensis (strain McKiel): gatA (A8EXM1)
- Rickettsia conorii (strain ATCC VR-613 / Malish 7): gatA (Q92J75)
- Rickettsia felis (strain ATCC VR-1525 / URRWXCal2) (Rickettsia azadi): gatA (Q4UKF1)
- Rickettsia peacockii (strain Rustic): gatA (C4K0R4)
- Rickettsia prowazekii (strain Madrid E): gatA (Q9ZE10)
- Rickettsia rickettsii (strain Iowa): gatA (B0BWC3)
- Rickettsia rickettsii (strain Sheila Smith): gatA (A8GQX7)
- Rickettsia typhi (strain ATCC VR-144 / Wilmington): gatA (Q68XL6)
- Rippkaea orientalis (strain PCC 8801 / RF-1) (Cyanothece sp. (strain PCC 8801)): gatA (B7K0I2)
- Roseiflexus castenholzii (strain DSM 13941 / HLO8): gatA (A7NKM0), pdxT (A7NQB7)
- Roseiflexus sp. (strain RS-1): gatA (A5UXF9), pdxT (A5UY93)
- Roseobacter denitrificans (strain ATCC 33942 / OCh 114) (Erythrobacter sp. (strain OCh 114)) (Roseobacter denitrificans): gatA (Q168I9), purQ (Q167J3)
- Rubrobacter xylanophilus (strain DSM 9941 / JCM 11954 / NBRC 16129 / PRD-1): gatA (Q1AXT0), pdxT (Q1AWE7), purQ (Q1AXB7)
- Ruegeria pomeroyi (strain ATCC 700808 / DSM 15171 / DSS-3) (Silicibacter pomeroyi): gatA (Q5LP80), hisH (Q5LU93), purQ (Q5LS78)
- Ruegeria sp. (strain TM1040) (Silicibacter sp.): gatA (Q1GFB5), purQ (Q1GGM0)
- Ruminiclostridium cellulolyticum (strain ATCC 35319 / DSM 5812 / JCM 6584 / H10) (Clostridium cellulolyticum): gatA (B8I601), pdxT (B8I364)
- Ruthia magnifica subsp. Calyptogena magnifica: gatA (A1AW13)
- Saccharolobus islandicus (strain L.S.2.15 / Lassen #1) (Sulfolobus islandicus): pdxT (C3MQK7)
- Saccharolobus islandicus (strain M.14.25 / Kamchatka #1) (Sulfolobus islandicus): pdxT (C3MW85)
- Saccharolobus islandicus (strain M.16.27) (Sulfolobus islandicus): pdxT (C3N6C7)
- Saccharolobus islandicus (strain M.16.4 / Kamchatka #3) (Sulfolobus islandicus): pdxT (C4KHU2)
- Saccharolobus islandicus (strain Y.G.57.14 / Yellowstone #1) (Sulfolobus islandicus): pdxT (C3NET5)
- Saccharolobus islandicus (strain Y.N.15.51 / Yellowstone #2) (Sulfolobus islandicus): pdxT (C3NGV9)
- Saccharolobus solfataricus (strain ATCC 35092 / DSM 1617 / JCM 11322 / P2) (Sulfolobus solfataricus): gatA (Q97ZG1), hisH (O33777), pdxT (Q9UWX4), purQ (Q9UX21)
- Saccharomyces cerevisiae (strain ATCC 204508 / S288c) (Baker's yeast): HER2 (Q03557), HIS7 (P33734), URA2 (P07259), SNO1 (Q03144), SNO2 (P53823), SNO3 (P43544)
- Saccharophagus degradans (strain 2-40 / ATCC 43961 / DSM 17024): gatA (Q21FS8), glsA (Q21GQ5)
- Saccharopolyspora erythraea (strain ATCC 11635 / DSM 40517 / JCM 4748 / NBRC 13426 / NCIMB 8594 / NRRL 2338): glsA (A4FAB4), pdxT (A4FBA2)
- Salinibacter ruber (strain DSM 13855 / M31): gatA (Q2S4S2), hisH (Q2S299), purQ (Q2S567)
- Salinispora arenicola (strain CNS-205): gatA (A8M5E6), pdxT (A8LWZ5)
- Salinispora tropica (strain ATCC BAA-916 / DSM 44818 / JCM 13857 / NBRC 105044 / CNB-440): gatA (A4X490), pdxT (A4X5V4)
- Salmonella agona (strain SL483): glsA (B5F610)
- Salmonella arizonae (strain ATCC BAA-731 / CDC346-86 / RSK2980): glsA (A9MRQ5)
- Salmonella choleraesuis (strain SC-B67): glsA (Q57PB3), hisH (Q57MS0)
- Salmonella dublin (strain CT_02021853): glsA (B5FHM8)
- Salmonella enteritidis PT4 (strain P125109): glsA (B5QTS1)
- Salmonella gallinarum (strain 287/91 / NCTC 13346): glsA (B5RAE1)
- Salmonella heidelberg (strain SL476): glsA (B4THV9)
- Salmonella newport (strain SL254): glsA (B4T5R8)
- Salmonella paratyphi A (strain ATCC 9150 / SARB42): glsA (Q5PN90), hisH (Q5PDP6)
- Salmonella paratyphi B (strain ATCC BAA-1250 / SPB7): glsA (A9MYZ4)
- Salmonella schwarzengrund (strain CVM19633): glsA (B4TVJ5)
- Salmonella typhi: hisH (P0A1R5)
- Salmonella typhimurium (strain LT2 / SGSC1412 / ATCC 700720): glsA (Q8ZPI2), hisH (P0A1R4)
- Schizosaccharomyces pombe (strain 972 / ATCC 24843) (Fission yeast): SPBC646.03 (O94509), his4 (O94303), ura1 (Q09794), SPAC222.08c (Q9UTE4)
- Serratia proteamaculans (strain 568): glsA (A8GJ45)
- Shewanella amazonensis (strain ATCC BAA-1098 / SB2B): glsA (A1S8I4)
- Shewanella baltica (strain OS155 / ATCC BAA-1091): glsA (A3D705)
- Shewanella baltica (strain OS185): glsA (A6WQU2)
- Shewanella baltica (strain OS195): glsA (A9KXQ3)
- Shewanella baltica (strain OS223): glsA (B8E920)
- Shewanella loihica (strain ATCC BAA-1088 / PV-4): glsA (A3QBZ9), hisH (A3QF19)
- Shewanella oneidensis (strain ATCC 700550 / JCM 31522 / CIP 106686 / LMG 19005 / NCIMB 14063 / MR-1): glsA (Q8EBY0), hisH (Q8EFB4)
- Shewanella putrefaciens (strain CN-32 / ATCC BAA-453): glsA (A4Y8Y3)
- Shewanella sediminis (strain HAW-EB3): hisH (A8FWC9)
- Shewanella sp. (strain ANA-3): glsA (A0KUF0)
- Shewanella sp. (strain MR-4): glsA (Q0HL04)
- Shewanella sp. (strain MR-7): glsA (Q0HXA2)
- Shewanella sp. (strain W3-18-1): glsA (A1RHL2)
- Shigella boydii serotype 4 (strain Sb227): glsA (Q325B0), hisH (Q323I9)
- Shigella dysenteriae serotype 1 (strain Sd197): glsA (Q32G00), hisH (Q32EF2)
- Shigella flexneri: glsA1 (Q83SE1), glsA2 (Q83RE2), hisH (Q83KJ5)
- Shigella sonnei (strain Ss046): hisH (Q3Z0G2)
- Shouchella clausii (strain KSM-K16) (Alkalihalobacillus clausii): gatA (Q5WJ20), glsA (Q5WL84), hisH (Q5WDI0), pdxT (Q5WKW1), purQ (Q5WJ87)
- Sinorhizobium fredii (strain NBRC 101917 / NGR234): gatA (C3MAA3), glsA (C3MD81)
- Sinorhizobium medicae (strain WSM419) (Ensifer medicae): gatA (A6U819)
- Solibacter usitatus (strain Ellin6076): pdxT (Q02CB5)
- Solidesulfovibrio magneticus (strain ATCC 700980 / DSM 13731 / RS-1) (Desulfovibrio magneticus): gatA (C4XQ59)
- Sorghum bicolor (Sorghum) (Sorghum vulgare): GATA (C5Y8Z8)
- Sphingopyxis alaskensis (strain DSM 13593 / LMG 18877 / RB2256) (Sphingomonas alaskensis): gatA (Q1GUW3), purQ (Q1GVL0)
- Squalus acanthias (Spiny dogfish): CAD (Q91437)
- Staphylococcus aureus: gatA (Q9RF07)
- Staphylococcus aureus (strain COL): gatA (Q5HEM2), gatD (A0A0H2WZ38), hisH (Q5HCM2), pdxT (Q5HIF4), purQ (Q5HH16)
- Staphylococcus aureus (strain JH1): gatA (A6U305), pdxT (A6TYZ6)
- Staphylococcus aureus (strain JH9): gatA (A5IU67), pdxT (A5IQ73)
- Staphylococcus aureus (strain MRSA252): gatA (Q6GFF7), hisH (Q6GDC9), pdxT (Q6GJE9), purQ (Q6GI16)
- Staphylococcus aureus (strain MSSA476): gatA (Q6G833), hisH (Q6G600), pdxT (Q6GBW8), purQ (Q6GAE5)
- Staphylococcus aureus (strain MW2): gatA (Q8NVT3), hisH (P64365), pdxT (Q7A1R6), purQ (Q8NX93)
- Staphylococcus aureus (strain Mu3 / ATCC 700698): gatA (A7X427), pdxT (A7WYT2)
- Staphylococcus aureus (strain Mu50 / ATCC 700699): gatA (P63488), hisH (P64363), pdxT (Q99W83), purQ (P65904)
- Staphylococcus aureus (strain N315): gatA (P63489), gatD (A0A0H3JN63), hisH (P64364), pdxT (Q7A7A1), purQ (P99166)
- Staphylococcus aureus (strain NCTC 8325 / PS 47): gatA (Q2FWY9), pdxT (Q2G0Q0), purQ (Q2FZJ1)
- Staphylococcus aureus (strain Newman): gatA (A6QIC8), pdxT (A6QEH2)
- Staphylococcus aureus (strain USA300 / TCH1516): gatA (A8Z2R4), pdxT (A8YZL6)
- Staphylococcus aureus (strain USA300): gatA (Q2FFJ5), pdxT (Q2FJC0), purQ (Q2FI10)
- Staphylococcus aureus (strain bovine RF122 / ET3-1): gatA (Q2YU51), hisH (Q2YZ69), pdxT (Q2YSE1), purQ (Q2YX55)
- Staphylococcus carnosus (strain TM300): gatA (B9DMT8), pdxT (B9DKX8)
- Staphylococcus epidermidis (strain ATCC 12228 / FDA PCI 1200): gatA (Q8CRU3), hisH (Q8CTV0), pdxT (Q8CQV8), purQ (Q8CPP0)
- Staphylococcus epidermidis (strain ATCC 35984 / DSM 28319 / BCRC 17069 / CCUG 31568 / BM 3577 / RP62A): gatA (Q5HN34), hisH (Q5HKP0), pdxT (Q5HRN4), purQ (Q5HQA2)
- Staphylococcus haemolyticus (strain JCSC1435): gatA (Q4L7L4), pdxT (Q4L3H9), purQ (Q4L577)
- Staphylococcus saprophyticus subsp. saprophyticus (strain ATCC 15305 / DSM 20229 / NCIMB 8711 / NCTC 7292 / S-41): gatA (Q49YU4), hisH (Q4A047), pdxT (Q49V29), purQ (Q49WJ2)
- Staphylothermus marinus (strain ATCC 43588 / DSM 3639 / JCM 9404 / F1): pdxT (A3DM32)
- Streptococcus agalactiae serotype III (strain NEM316): gatA (Q8E3P4)
- Streptococcus agalactiae serotype Ia (strain ATCC 27591 / A909 / CDC SS700): gatA (Q3JZM1)
- Streptococcus agalactiae serotype V (strain ATCC BAA-611 / 2603 V/R): gatA (Q8DY25)
- Streptococcus equi subsp. equi (strain 4047): gatA (C0M7E8)
- Streptococcus equi subsp. zooepidemicus (strain H70): gatA (C0ME97)
- Streptococcus equi subsp. zooepidemicus (strain MGCS10565): gatA (B4U197)
- Streptococcus gordonii (strain Challis / ATCC 35105 / BCRC 15272 / CH1 / DL1 / V288): gatA (A8AVE2), hisH (A8AY26)
- Streptococcus mutans serotype c (strain ATCC 700610 / UA159): gatA (Q8DSG5), hisH (Q8DTR1)
- Streptococcus pneumoniae (strain 70585): gatA (C1C5H2), pdxT (C1C862)
- Streptococcus pneumoniae (strain ATCC 700669 / Spain 23F-1): gatA (B8ZLK1), pdxT (B8ZL13)
- Streptococcus pneumoniae (strain ATCC BAA-255 / R6): gatA (Q8DR10), gatD (Q8DNZ8), pdxT (Q8DP72)
- Streptococcus pneumoniae (strain CGSP14): gatA (B2ILX8), pdxT (B2IQT4)
- Streptococcus pneumoniae (strain Hungary19A-6): gatA (B1I9M8), pdxT (B1ICP8)
- Streptococcus pneumoniae (strain JJA): gatA (C1CCK0), pdxT (C1CF49)
- Streptococcus pneumoniae (strain P1031): gatA (C1CIT8), pdxT (C1CLG6)
- Streptococcus pneumoniae (strain Taiwan19F-14): gatA (C1CPU7), pdxT (C1CQQ1)
- Streptococcus pneumoniae serotype 19F (strain G54): gatA (B5E1P7), pdxT (B5E5W0)
- Streptococcus pneumoniae serotype 2 (strain D39 / NCTC 7466): gatA (Q04M41), pdxT (Q04JN6)
- Streptococcus pneumoniae serotype 4 (strain ATCC BAA-334 / TIGR4): gatA (Q97SE6), pdxT (Q97PX3)
- Streptococcus pyogenes serotype M1: gatA (Q99YC0)
- Streptococcus pyogenes serotype M12 (strain MGAS2096): gatA (Q1JA74)
- Streptococcus pyogenes serotype M12 (strain MGAS9429): gatA (Q1JKC7)
- Streptococcus pyogenes serotype M18 (strain MGAS8232): gatA (Q8NZM0)
- Streptococcus pyogenes serotype M2 (strain MGAS10270): gatA (Q1JFB9)
- Streptococcus pyogenes serotype M28 (strain MGAS6180): gatA (Q48RQ4)
- Streptococcus pyogenes serotype M3 (strain ATCC BAA-595 / MGAS315): gatA (P0CZ60)
- Streptococcus pyogenes serotype M3 (strain SSI-1): gatA (P0CZ61)
- Streptococcus pyogenes serotype M4 (strain MGAS10750): gatA (Q1J569)
- Streptococcus pyogenes serotype M49 (strain NZ131): gatA (B5XHZ9)
- Streptococcus pyogenes serotype M5 (strain Manfredo): gatA (A2RCV7)
- Streptococcus pyogenes serotype M6 (strain ATCC BAA-946 / MGAS10394): gatA (Q5XAC7)
- Streptococcus sanguinis (strain SK36): gatA (A3CLF8), hisH (A3CNT2)
- Streptococcus suis (strain 05ZYH33): gatA (A4VT83)
- Streptococcus suis (strain 98HAH33): gatA (A4VZG5)
- Streptococcus thermophilus (strain ATCC BAA-250 / LMG 18311): gatA (Q5M312)
- Streptococcus thermophilus (strain ATCC BAA-491 / LMD-9): gatA (Q03J81)
- Streptococcus thermophilus (strain CNRZ 1066): gatA (Q5LYE9)
- Streptococcus uberis (strain ATCC BAA-854 / 0140J): gatA (B9DVG6)
- Streptomyces avermitilis (strain ATCC 31267 / DSM 46492 / JCM 5070 / NBRC 14893 / NCIMB 12804 / NRRL 8165 / MA-4680): gatA (Q82JL0), glsA (Q82NI9), hisH (Q82AA2), pdxT (Q81ZV5), purQ (Q82FW3)
- Streptomyces coelicolor (strain ATCC BAA-471 / A3(2) / M145): gatA (Q9Z580), glsA (P57755), hisH (P16249), pdxT (Q9L287), purQ (Q9RKK6)
- Streptomyces griseus subsp. griseus (strain JCM 4626 / CBS 651.72 / NBRC 13350 / KCC S-0626 / ISP 5235): pdxT (B1W3G0)
- Stutzerimonas stutzeri (strain A1501) (Pseudomonas stutzeri): glsA (A4VFZ6)
- Sulfolobus acidocaldarius (strain ATCC 33909 / DSM 639 / JCM 8929 / NBRC 15157 / NCIMB 11770): gatA (Q4J965), hisH (Q4J8I5), pdxT (Q4J8L2)
- Sulfurihydrogenibium sp. (strain YO3AOP1): gatA (B2V855)
- Sulfurimonas denitrificans (strain ATCC 33889 / DSM 1251) (Thiomicrospira denitrificans (strain ATCC 33889 / DSM 1251)): gatA (Q30SH9), hisH (Q30PY0), purQ (Q30TB2)
- Sulfurisphaera tokodaii (strain DSM 16993 / JCM 10545 / NBRC 100140 / 7) (Sulfolobus tokodaii): gatA (Q971U6), hisH (Q970Y7), pdxT (Q971B2)
- Symbiobacterium thermophilum (strain DSM 24528 / JCM 14929 / IAM 14863 / T): gatA (Q67KJ2), hisH (Q67KH8), purQ (Q67KF7)
- Synechococcus elongatus (strain ATCC 33912 / PCC 7942 / FACHB-805) (Anacystis nidulans R2): gatA (Q31LC2), hisH (Q31N58), purQ (Q31Q18)
- Synechococcus sp. (strain ATCC 27144 / PCC 6301 / SAUG 1402/1) (Anacystis nidulans): gatA (Q5N0K5), hisH (Q5MZ63), purQ (Q5N459)
- Synechococcus sp. (strain CC9311): gatA (Q0I9N6)
- Synechococcus sp. (strain CC9605): gatA (Q3AKH0), hisH (Q3AI95), purQ (Q3AII4)
- Synechococcus sp. (strain CC9902): gatA (Q3AVK4), hisH (Q3AYZ0), purQ (Q3AYR1)
- Synechococcus sp. (strain JA-2-3B'a(2-13)) (Cyanobacteria bacterium Yellowstone B-Prime): gatA (Q2JL51), hisH (Q2JN09), purQ (Q2JPK0)
- Synechococcus sp. (strain JA-3-3Ab) (Cyanobacteria bacterium Yellowstone A-Prime): gatA (Q2JUM6), hisH (Q2JVR1), purQ (Q2JWK2)
- Synechococcus sp. (strain RCC307): gatA (A5GTM0)
- Synechococcus sp. (strain WH7803): gatA (A5GKM7)
- Synechocystis sp. (strain ATCC 27184 / PCC 6803 / Kazusa): gatA (P73558), glsA (P73903), hisH (Q55805), purQ (Q55843)
- Syntrophobacter fumaroxidans (strain DSM 10017 / MPOB): gatA (A0LP22)
- Syntrophomonas wolfei subsp. wolfei (strain DSM 2245B / Goettingen): gatA (Q0AZZ2)
- Syntrophotalea carbinolica (strain DSM 2380 / NBRC 103641 / GraBd1) (Pelobacter carbinolicus): gatA (Q3A2K0), hisH (Q3A135)
- Syntrophus aciditrophicus (strain SB): gatA (Q2LXM9), pdxT (Q2LXR3)
- Teredinibacter turnerae (strain ATCC 39867 / T7901): gatA (C5BSY8)
- Thermoanaerobacter pseudethanolicus (strain ATCC 33223 / 39E) (Clostridium thermohydrosulfuricum): gatA (B0KBN4), pdxT (B0KAS0)
- Thermoanaerobacter sp. (strain X514): gatA (B0K3S3), pdxT (B0K4N6)
- Thermobifida fusca (strain YX): gatA (Q47SC3), hisH (Q47QS5), pdxT (Q47N39)
- Thermococcus gammatolerans (strain DSM 15229 / JCM 11827 / EJ3): pdxT (C5A4H0)
- Thermococcus kodakarensis (strain ATCC BAA-918 / JCM 12380 / KOD1) (Pyrococcus kodakaraensis (strain KOD1)): hisH (Q5JFV0), pdxT (Q5JFR2), purQ (Q5JFP4)
- Thermococcus onnurineus (strain NA1): pdxT (B6YVQ8)
- Thermodesulfovibrio yellowstonii (strain ATCC 51303 / DSM 11347 / YP87): gatA (B5YL59)
- Thermomicrobium roseum (strain ATCC 27502 / DSM 5159 / P-2): purQ (B9KZ37)
- Thermoplasma acidophilum (strain ATCC 25905 / DSM 1728 / JCM 9062 / NBRC 15155 / AMRC-C165): pdxT (Q9HM60), purQ (Q9HIM1)
- Thermoplasma volcanium (strain ATCC 51530 / DSM 4299 / JCM 9571 / NBRC 15438 / GSS1): pdxT (Q97CP5), purQ (Q97C36)
- Thermosipho africanus (strain TCF52B): pdxT (B7IEZ6)
- Thermosipho melanesiensis (strain DSM 12029 / CIP 104789 / BI429): pdxT (A6LP41)
- Thermosynechococcus vestitus (strain NIES-2133 / IAM M-273 / BP-1): gatA (Q8DK65), hisH (Q8DIP5), purQ (Q8DGX5)
- Thermotoga maritima (strain ATCC 43589 / DSM 3109 / JCM 10099 / NBRC 100826 / MSB8): gatA (Q9X0Z9), hisH (Q9X0C8), pdxT (Q9WYU3), purQ (Q9X0X2)
- Thermotoga neapolitana (strain ATCC 49049 / DSM 4359 / NBRC 107923 / NS-E): pdxT (B9KBI1)
- Thermotoga petrophila (strain ATCC BAA-488 / DSM 13995 / JCM 10881 / RKU-1): pdxT (A5IJU9)
- Thermotoga sp. (strain RQ2): pdxT (B1L921)
- Thermus thermophilus (strain ATCC 27634 / DSM 579 / HB8): gatA (Q9LCX3), hisH (Q7SIC0), pdxT (Q5SKD6), purQ (Q5SI57)
- Thermus thermophilus (strain ATCC BAA-163 / DSM 7039 / HB27): gatA (Q72L58), hisH (P61781), pdxT (Q72KF8), purQ (Q72IH9)
- Thioalkalivibrio sulfidiphilus (strain HL-EbGR7): gatA (B8GL95)
- Thiobacillus denitrificans (strain ATCC 25259 / T1): gatA (Q3SM39), hisH (Q3SEU6)
- Treponema denticola (strain ATCC 35405 / DSM 14222 / CIP 103919 / JCM 8153 / KCTC 15104): gatA (Q73Q68), purQ (Q73MV2)
- Treponema pallidum (strain DSM 117211 / Nichols): gatA (O83983)
- Treponema pallidum subsp. pallidum (strain SS14): gatA (B2S4Q7)
- Trichlorobacter lovleyi (strain ATCC BAA-1151 / DSM 17278 / SZ) (Geobacter lovleyi): gatA (B3EA24)
- Trichodesmium erythraeum (strain IMS101): gatA (Q113L8), hisH (Q113E7)
- Trichophyton mentagrophytes (strain ATCC MYA-4681 / CBS 112371) (Arthroderma benhamiae): ARB_05535/05536 (D4AMT2)
- Trichormus variabilis (strain ATCC 29413 / PCC 7937) (Anabaena variabilis): gatA (Q3M6N4), glsA (Q3MEJ6), hisH (Q3M5W4), purQ (Q3MG53)
- Tropheryma whipplei (strain TW08/27) (Whipple's bacillus): gatA (Q83HX2), pdxT (Q83HM6)
- Tropheryma whipplei (strain Twist) (Whipple's bacillus): gatA (Q83GA1), pdxT (Q83GK3)
- Tuber melanosporum (strain Mel28) (Perigord black truffle): GSTUM_00008496001 (D5GIH1)
- Vesicomyosocius okutanii subsp. Calyptogena okutanii (strain HA): gatA (A5CX65)
- Vibrio atlanticus (strain LGP32) (Vibrio splendidus (strain Mel32)): glsA (B7VKR3)
- Vibrio campbellii (strain ATCC BAA-1116): glsA (A7MTN6)
- Vibrio cholerae serotype O1 (strain ATCC 39315 / El Tor Inaba N16961): glsA (Q9KUR1), hisH (Q9KSX0)
- Vibrio cholerae serotype O1 (strain ATCC 39541 / Classical Ogawa 395 / O395): glsA (A5F9H5)
- Vibrio parahaemolyticus serotype O3:K6 (strain RIMD 2210633): glsA (Q87LI9), hisH (Q87QK8)
- Vibrio vulnificus (strain CMCP6): glsA (Q8DCC2), hisH (Q8D8Q3)
- Vibrio vulnificus (strain YJ016): glsA (Q7MHI7), hisH1 (Q7MLS3), hisH2 (Q7MPP4), hisH3 (Q7MPK8)
- Vitis vinifera (Grape): GATA (E0CTY1)
- Wolbachia pipientis subsp. Culex pipiens (strain wPip): gatA (B3CMT8)
- Wolbachia pipientis wMel: gatA (Q73HP2)
- Wolbachia sp. subsp. Brugia malayi (strain TRS): gatA (Q5GRM3)
- Wolbachia sp. subsp. Drosophila simulans (strain wRi): gatA (C0R5M6)
- Wolinella succinogenes (strain ATCC 29543 / DSM 1740 / CCUG 13145 / JCM 31913 / LMG 7466 / NCTC 11488 / FDC 602W) (Vibrio succinogenes): gatA (Q7M842), hisH (Q7M9X0), purQ (Q7M9X7)
- Xanthobacter versatilis: gatA (A7IMA7)
- Xanthomonas campestris pv. campestris (strain 8004): hisH (Q4UU43)
- Xanthomonas campestris pv. campestris (strain ATCC 33913 / DSM 3586 / NCPPB 528 / LMG 568 / P 25): hisH (Q8P9P1)
- Xanthomonas citri pv. citri (strain 306): hisH (Q8PLG8)
- Xanthomonas euvesicatoria pv. vesicatoria (strain 85-10) (Xanthomonas campestris pv. vesicatoria): hisH (Q3BUF4)
- Xanthomonas oryzae pv. oryzae (strain KACC10331 / KXO85): hisH (Q5H0K8)
- Xanthomonas oryzae pv. oryzae (strain MAFF 311018): hisH (Q2P3K0)
- Xenopus laevis (African clawed frog): qrsl1 (Q8AVG9)
- Xenopus tropicalis (Western clawed frog) (Silurana tropicalis): qrsl1 (Q0VFI5)
- Xylella fastidiosa (strain 9a5c): hisH (Q9PBC8)
- Xylella fastidiosa (strain Temecula1 / ATCC 700964): hisH (Q87C32)
- Yarrowia lipolytica (strain CLIB 122 / E 150) (Yeast) (Candida lipolytica): HER2 (Q6C0M4)
- Yersinia pestis: glsA1 (Q8ZHF1), glsA2 (Q9ZC49), hisH (Q8ZFX8)
- Yersinia pestis bv. Antiqua (strain Nepal516): glsA (Q1CEV6)
- Yersinia pseudotuberculosis serotype I (strain IP32953): hisH (Q66C52)
- Zea mays (Maize): GATA (B6U151)
- Zymomonas mobilis subsp. mobilis (strain ATCC 31821 / ZM4 / CP4): gatA (Q5NPF3), hisH (Q5NMD4), purQ (Q5NMA4)
